Protoporphyrin-IX biosynthesis: steps and enzymes across species

Class: Porphyrin-containing compound metabolism. Curated in 766 organisms.

Members:
- Oxygen-independent coproporphyrinogen-III oxidase-like protein HemZ (EC 1.3.99.-), 1 protein

Sub-pathway: 5-aminolevulinate from L-glutamyl-tRNA(Glu)
Step 1 of 2:
- Glutamyl-tRNA reductase (EC 1.2.1.70), 556 proteins: (S)-4-amino-5-oxopentanoate + tRNA(Glu) + NADP(+) = L-glutamyl-tRNA(Glu) + NADPH + H(+)
- Glutamyl-tRNA reductase 2 (EC 1.2.1.70), 9 proteins: (S)-4-amino-5-oxopentanoate + tRNA(Glu) + NADP(+) = L-glutamyl-tRNA(Glu) + NADPH + H(+)
- Glutamyl-tRNA reductase 1 (EC 1.2.1.70), 8 proteins: (S)-4-amino-5-oxopentanoate + tRNA(Glu) + NADP(+) = L-glutamyl-tRNA(Glu) + NADPH + H(+)
- Glutamyl-tRNA reductase 1, chloroplastic (EC 1.2.1.70), 3 proteins: (S)-4-amino-5-oxopentanoate + tRNA(Glu) + NADP(+) = L-glutamyl-tRNA(Glu) + NADPH + H(+)
- Glutamyl-tRNA reductase 2, chloroplastic (EC 1.2.1.70), 2 proteins: (S)-4-amino-5-oxopentanoate + tRNA(Glu) + NADP(+) = L-glutamyl-tRNA(Glu) + NADPH + H(+)
- Glutamyl-tRNA reductase, chloroplastic (EC 1.2.1.70), 2 proteins: (S)-4-amino-5-oxopentanoate + tRNA(Glu) + NADP(+) = L-glutamyl-tRNA(Glu) + NADPH + H(+)
- Probable glutamyl-tRNA reductase 3, chloroplastic (EC 1.2.1.70), 1 protein: (S)-4-amino-5-oxopentanoate + tRNA(Glu) + NADP(+) = L-glutamyl-tRNA(Glu) + NADPH + H(+)
- Glutamyl-tRNA reductase 3, chloroplastic (EC 1.2.1.70), 1 protein: (S)-4-amino-5-oxopentanoate + tRNA(Glu) + NADP(+) = L-glutamyl-tRNA(Glu) + NADPH + H(+)
- Probable multifunctional siroheme biosynthesis protein HemA (EC 1.2.1.70, 1.3.1.76, 4.99.1.4), 1 protein: (S)-4-amino-5-oxopentanoate + tRNA(Glu) + NADP(+) = L-glutamyl-tRNA(Glu) + NADPH + H(+); precorrin-2 + NAD(+) = sirohydrochlorin + NADH + 2 H(+); siroheme + 2 H(+) = sirohydrochlorin + Fe(2+)
Step 2 of 2:
- Glutamate-1-semialdehyde 2,1-aminomutase (EC 5.4.3.8), 549 proteins: (S)-4-amino-5-oxopentanoate = 5-aminolevulinate
- Glutamate-1-semialdehyde 2,1-aminomutase 1 (EC 5.4.3.8), 58 proteins: (S)-4-amino-5-oxopentanoate = 5-aminolevulinate
- Glutamate-1-semialdehyde 2,1-aminomutase 2 (EC 5.4.3.8), 58 proteins: (S)-4-amino-5-oxopentanoate = 5-aminolevulinate
- Glutamate-1-semialdehyde 2,1-aminomutase, chloroplastic (EC 5.4.3.8), 7 proteins: (S)-4-amino-5-oxopentanoate = 5-aminolevulinate
- Glutamate-1-semialdehyde 2,1-aminomutase 1, chloroplastic (EC 5.4.3.8), 1 protein: (S)-4-amino-5-oxopentanoate = 5-aminolevulinate
- Glutamate-1-semialdehyde 2,1-aminomutase 2, chloroplastic (EC 5.4.3.8), 1 protein: (S)-4-amino-5-oxopentanoate = 5-aminolevulinate

Sub-pathway: 5-aminolevulinate from glycine
Step 1 of 1:
- 5-aminolevulinate synthase, mitochondrial (EC 2.3.1.37), 11 proteins: succinyl-CoA + glycine + H(+) = 5-aminolevulinate + CO2 + CoA
- 5-aminolevulinate synthase (EC 2.3.1.37), 10 proteins: succinyl-CoA + glycine + H(+) = 5-aminolevulinate + CO2 + CoA
- 5-aminolevulinate synthase, erythroid-specific, mitochondrial (EC 2.3.1.37), 9 proteins: succinyl-CoA + glycine + H(+) = 5-aminolevulinate + CO2 + CoA
- 5-aminolevulinate synthase, non-specific, mitochondrial (EC 2.3.1.37), 8 proteins: succinyl-CoA + glycine + H(+) = 5-aminolevulinate + CO2 + CoA
- 5-aminolevulinate synthase 1 (EC 2.3.1.37), 1 protein: succinyl-CoA + glycine + H(+) = 5-aminolevulinate + CO2 + CoA
- 5-aminolevulinate synthase 2 (EC 2.3.1.37), 1 protein: succinyl-CoA + glycine + H(+) = 5-aminolevulinate + CO2 + CoA

Sub-pathway: coproporphyrinogen-III from 5-aminolevulinate
Step 1 of 4:
- Delta-aminolevulinic acid dehydratase (EC 4.2.1.24), 48 proteins: 2 5-aminolevulinate = porphobilinogen + 2 H2O + H(+)
- Delta-aminolevulinic acid dehydratase, chloroplastic (EC 4.2.1.24), 8 proteins: 2 5-aminolevulinate = porphobilinogen + 2 H2O + H(+)
- Delta-aminolevulinic acid dehydratase 1, chloroplastic (EC 4.2.1.24), 1 protein: 2 5-aminolevulinate = porphobilinogen + 2 H2O + H(+)
- Probable delta-aminolevulinic acid dehydratase 2, chloroplastic (EC 4.2.1.24), 1 protein: 2 5-aminolevulinate = porphobilinogen + 2 H2O + H(+)
Step 2 of 4:
- Porphobilinogen deaminase (EC 2.5.1.61), 433 proteins: 4 porphobilinogen + H2O = hydroxymethylbilane + 4 NH4(+)
- Probable porphobilinogen deaminase (EC 2.5.1.61), 35 proteins: 4 porphobilinogen + H2O = hydroxymethylbilane + 4 NH4(+)
- Porphobilinogen deaminase, chloroplastic (EC 2.5.1.61), 4 proteins: 4 porphobilinogen + H2O = hydroxymethylbilane + 4 NH4(+)
- Porphobilinogen deaminase 1 (EC 2.5.1.61), 2 proteins: 4 porphobilinogen + H2O = hydroxymethylbilane + 4 NH4(+)
- Porphobilinogen deaminase 2 (EC 2.5.1.61), 2 proteins: 4 porphobilinogen + H2O = hydroxymethylbilane + 4 NH4(+)
Step 3 of 4:
- Uroporphyrinogen-III synthase (EC 4.2.1.75), 12 proteins: hydroxymethylbilane = uroporphyrinogen III + H2O
- Putative uroporphyrinogen-III synthase (EC 4.2.1.75), 3 proteins: hydroxymethylbilane = uroporphyrinogen III + H2O
- Uroporphyrinogen-III synthase, chloroplastic (EC 4.2.1.75), 2 proteins: hydroxymethylbilane = uroporphyrinogen III + H2O
Step 4 of 4:
- Uroporphyrinogen decarboxylase (EC 4.1.1.37), 508 proteins: uroporphyrinogen III + 4 H(+) = coproporphyrinogen III + 4 CO2
- Uroporphyrinogen decarboxylase 1, chloroplastic (EC 4.1.1.37), 2 proteins: uroporphyrinogen III + 4 H(+) = coproporphyrinogen III + 4 CO2
- Uroporphyrinogen decarboxylase 2, chloroplastic (EC 4.1.1.37), 2 proteins: uroporphyrinogen III + 4 H(+) = coproporphyrinogen III + 4 CO2
- Uroporphyrinogen decarboxylase, chloroplastic (EC 4.1.1.37), 2 proteins: uroporphyrinogen III + 4 H(+) = coproporphyrinogen III + 4 CO2

Sub-pathway: protoporphyrinogen-IX from coproporphyrinogen-III (AdoMet route)
Step 1 of 1:
- Oxygen-independent coproporphyrinogen III oxidase (EC 1.3.98.3), 15 proteins: coproporphyrinogen III + 2 S-adenosyl-L-methionine = protoporphyrinogen IX + 2 5'-deoxyadenosine + 2 L-methionine + 2 CO2
- Coproporphyrinogen III oxidase, anaerobic 1 (EC 1.3.98.3), 1 protein: coproporphyrinogen III + 2 S-adenosyl-L-methionine = protoporphyrinogen IX + 2 5'-deoxyadenosine + 2 L-methionine + 2 CO2

Sub-pathway: protoporphyrinogen-IX from coproporphyrinogen-III (O2 route)
Step 1 of 1:
- Oxygen-dependent coproporphyrinogen-III oxidase (EC 1.3.3.3), 228 proteins: coproporphyrinogen III + O2 + 2 H(+) = protoporphyrinogen IX + 2 CO2 + 2 H2O
- Oxygen-dependent coproporphyrinogen-III oxidase, chloroplastic (EC 1.3.3.3), 4 proteins: coproporphyrinogen III + O2 + 2 H(+) = protoporphyrinogen IX + 2 CO2 + 2 H2O
- Oxygen-dependent coproporphyrinogen-III oxidase, mitochondrial (EC 1.3.3.3), 3 proteins: coproporphyrinogen III + O2 + 2 H(+) = protoporphyrinogen IX + 2 CO2 + 2 H2O
- Coproporphyrinogen-III oxidase 1, chloroplastic (EC 1.3.3.3), 1 protein: coproporphyrinogen III + O2 + 2 H(+) = protoporphyrinogen IX + 2 CO2 + 2 H2O
- Coproporphyrinogen-III oxidase 2, chloroplastic (EC 1.3.3.3), 1 protein: coproporphyrinogen III + O2 + 2 H(+) = protoporphyrinogen IX + 2 CO2 + 2 H2O
- Coproporphyrinogen-III oxidase, aerobic 1 (EC 1.3.3.3), 1 protein: coproporphyrinogen III + O2 + 2 H(+) = protoporphyrinogen IX + 2 CO2 + 2 H2O
- Coproporphyrinogen-III oxidase, aerobic 2 (EC 1.3.3.3), 1 protein: coproporphyrinogen III + O2 + 2 H(+) = protoporphyrinogen IX + 2 CO2 + 2 H2O
- Probable oxygen-dependent coproporphyrinogen-III oxidase (EC 1.3.3.3), 1 protein: coproporphyrinogen III + O2 + 2 H(+) = protoporphyrinogen IX + 2 CO2 + 2 H2O

Sub-pathway: protoporphyrin-IX from protoporphyrinogen-IX
Step 1 of 1:
- Protoporphyrinogen oxidase (EC 1.3.3.4), 8 proteins: protoporphyrinogen IX + 3 O2 = protoporphyrin IX + 3 H2O2
- Protoporphyrinogen IX oxidase (EC 1.3.99.-), 5 proteins: protoporphyrinogen IX + 3 A = protoporphyrin IX + 3 AH2
- Protoporphyrinogen IX dehydrogenase [quinone] (EC 1.3.5.3), 5 proteins: protoporphyrinogen IX + 3 a menaquinone = protoporphyrin IX + 3 a menaquinol; protoporphyrinogen IX + 3 a ubiquinone = protoporphyrin IX + 3 a ubiquinol; protoporphyrinogen IX + 3 a quinone = protoporphyrin IX + 3 a quinol
- Protoporphyrinogen oxidase 1, chloroplastic (EC 1.3.3.4), 2 proteins: protoporphyrinogen IX + 3 O2 = protoporphyrin IX + 3 H2O2
- Protoporphyrinogen oxidase, chloroplastic (EC 1.3.3.4), 2 proteins: protoporphyrinogen IX + 3 O2 = protoporphyrin IX + 3 H2O2
- Protoporphyrinogen oxidase 2, chloroplastic/mitochondrial (EC 1.3.3.4), 1 protein: protoporphyrinogen IX + 3 O2 = protoporphyrin IX + 3 H2O2
- Protoporphyrinogen oxidase, mitochondrial (EC 1.3.3.4), 1 protein: protoporphyrinogen IX + 3 O2 = protoporphyrin IX + 3 H2O2
- Protoporphyrinogen oxidase 2 (EC 1.3.3.4), 1 protein: protoporphyrinogen IX + 3 O2 = protoporphyrin IX + 3 H2O2
